Methylprednisolone hemisuccinate (USP)
KEGG drug D05000
Also called: Methylprednisolone succinate (JP18)

Properties:
- Formula: C26H34O8
- Exact mass: 474.2254
- Mol weight: 474.54

Efficacy:
- Anti-inflammatory, Glucocorticoid receptor agonist

Targets:
- NR3C1 (GR)

Pathways of the targets:
- Neuroactive ligand-receptor interaction (hsa04080)

Metabolism:
- Enzyme: CYP3A4

Class:
- Anti-inflammatory
- DG01955  Corticosteroid
- DG02068  Glucocorticoid
- Metabolizing enzyme substrate
- DG01633  CYP3A/CYP3A4 substrate
- DG02913  CYP3A4 substrate

Classification:
- Anatomical Therapeutic Chemical (ATC) classification > D DERMATOLOGICALS > D07 CORTICOSTEROIDS, DERMATOLOGICAL PREPARATIONS > D07A CORTICOSTEROIDS, PLAIN > D07AA Corticosteroids, weak (group I) > D07AA01 Methylprednisolone
- Anatomical Therapeutic Chemical (ATC) classification > D DERMATOLOGICALS > D10 ANTI-ACNE PREPARATIONS > D10A ANTI-ACNE PREPARATIONS FOR TOPICAL USE > D10AA Corticosteroids, combinations for treatment of acne > D10AA02 Methylprednisolone
- Anatomical Therapeutic Chemical (ATC) classification > H SYSTEMIC HORMONAL PREPARATIONS, EXCL. SEX HORMONES AND INSULINS > H02 CORTICOSTEROIDS FOR SYSTEMIC USE > H02A CORTICOSTEROIDS FOR SYSTEMIC USE, PLAIN > H02AB Glucocorticoids > H02AB04 Methylprednisolone
- Drug groups > Anti-inflammatory > DG01955  Corticosteroid > DG02068  Glucocorticoid > DG00410  Methylprednisolone
- Drug groups > Metabolizing enzyme substrate > DG01633  CYP3A/CYP3A4 substrate > DG02913  CYP3A4 substrate > DG00410  Methylprednisolone
- Target-based classification of drugs > Nuclear receptors > Estrogen like receptors > 3-Ketosteroid receptor > NR3C1 (GR)
- Drugs listed in the Japanese Pharmacopoeia > Chemicals
- Drug metabolizing enzymes and transporters [br08309.html] > Drug metabolizing enzymes

Comment:
- ATC code: D07AA01 D10AA02 H02AB04
- Chemical structure group: DG00410
- Product (DG00410): D00407<JP/US> D00751<JP/US> D00979<JP/US>

Cross-references:
- CAS: 2921-57-5
- PubChem: 47206728
- LigandBox: D05000
- NIKKAJI: J7.938C
